Candidate Homo sapiens genes, from OCR of the figure and alias matching: EGFR, KIT, C1R, BRAF, PTEN, MTOR, ICAM1, VCAM1, SOX10, MITF, TRAF2, TRAF1, TYRP1, CDK4, CDK6

Caption: Schematic of pathways that play important roles in melanocyte and melanoma development. (A) Schematic of melanocyte differentiation through the MITF axis. KIT receptor and kit ligand are essential for melanocyte development. NRAS, BRAF and MITF are activated by the KIT receptor. The expression of the MITF transcription factor is regulated by α-MSH that binds to MC1R. MITF is phosphorylated by ERK. Activation of MITF controls expression of genes that help regulate melanocyte proliferation, differentiation, pigmentation and survival. Mutant MITF, NRAS, BRAF and KIT are known melanoma oncogenes. (B) Schematic of the EGFR signaling pathway. Signaling is activated by a ligand binding to EGFR receptor that leads to its dimerization. Downstream pathways through RAS and PI3K are activated. RAS signaling occurs via MEK, ERK and p38; PI3K via PIP3 and AKT. Both pathways regulate cellular functions such as metastasis and apoptosis which are vital for melanoma progression. Mutations in EGFR, RAS, RAF, PTEN and PI3K occur in melanoma. (C) Diagram showing the CDKN2A/B locus and its signaling pathway. The top panel illustrates the genomic organization of the CDKN2A/B locus. CDKN2A encodes for 2 proteins, p14ARF and p16INK4a, which have identical DNA sequence in exons 2 and 3, while their first exons (E1a and E1b) are different. These proteins have different open reading frames and act in separate pathways. CDKN2B is located upstream of CDKN2A and encodes p15. p16INK4a and p15 are inhibitors of CDK4 and CDK6, which phosphorylate pRB, leading to progression from G1 to S phase. p14ARF acts as an inhibitor for HDM2 which regulates p53. The suppression of p16INK4A at this locus is the most common event reported in melanoma.
Paper: Epigenetic regulation in human melanoma: past and future. Debina Sarkar, et al. Epigenetics. 2015 Feb;10(2):103-121. PMC4622872, Figure 1
Pathway figure: Pathways that play important roles in melanocyte and melanoma development
